ANXA2
Type: protein
Organism: Homo sapiens
Identifier: P07355
Protein name: Annexin A2

Curated causal relations that act on it:
TNC (Tenascin) up-regulates the activity of ANXA2 by binding.
  Evidence (PMID 19838819; Homo sapiens): Cells can interact with tenascin-C via cell-surface receptors including integrins α2β1,α7β1, α9β1 and αvβ3, syndecans 1 and 4, annexin II, and epidermal growth factor receptor (EGFR) amongst others (Fig. 1, Table 1).

SRC (Proto-oncogene tyrosine-protein kinase Src) up-regulates ANXA2 by phosphorylation at Tyr24 (HSTPPSAyGSVKAYT).
  Evidence (PMID 15302870; Homo sapiens): Translocation requires the presence of the annexin 2 binding partner p11 (s100a10) and the phosphorylation of annexin 2 at tyr23 through a src-like tyrosine kinase-dependent mechanism both in vitro and in vivo.

YES1 (Tyrosine-protein kinase Yes) up-regulates the activity of ANXA2 by phosphorylation at Tyr24 (HSTPPSAyGSVKAYT).
  Evidence (PMID 33941853; Homo sapiens): Activated YES1 interacts with ANXA2 andphosphorylates ANXA2 at Tyr24 site that induces ANXA2 activation and increases ANXA2 nuclear distribution , leading to activation of the tumorpromoting transcription factors ( such as Myc , Stat3 , Stat6 ) that promotes GC invasion and metastasis . YES1 phosphorylates ANXA2 at Tyr24 site that leads to ANXA2 activation and increased ANXA2 nuclear distribution.

CBLL1 (E3 ubiquitin-protein ligase Hakai) destabilizes ANXA2 by ubiquitination.
  Evidence (PMID 31952268; Homo sapiens, HEK-293 cell): By immunoprecipitation, we present evidence that Hakai interacts with Hsp90 chaperone complex in several epithelial cells and demonstrate that is a novel Hsp90 client protein. Interestingly, by overexpressing and knocking-down experiments with Hakai, we identified Annexin A2 as a Hakai-regulated protein. Interestingly, geldanamycin-induced Hakai degradation is accompanied by an increased expression of E-cadherin and Annexin A2.

UBAP2 (Ubiquitin-associated protein 2) down-regulates the quantity of ANXA2 by ubiquitination.
  Evidence (PMID 27121050; Homo sapiens, HEK-293T cell): UBAP2 formed a complex with Annexin A2 and promoted the degradation of Annexin A2 protein by ubiquitination

PRKCA (Protein kinase C alpha type) acts, with unknown effect, on ANXA2 by phosphorylation at Ser26 (TPPSAYGsVKAYTNF).
  Evidence (PMID 2946940; Homo sapiens, fibroblast): The protein-tyrosine kinase substrate p36 is also a substrate for protein kinase C in vitro and in vivo.   We present evidence suggesting that protein kinase C mediates phosphorylation of serine 25.

PRKCB (Protein kinase C beta type) acts, with unknown effect, on ANXA2 by phosphorylation at Ser2 (sTVHEILC).
  Evidence (PMID 8898866; in vitro): A comparison of the phosphorylation patterns obtained identified Ser-II as the protein kinase C site responsible for regulating the annexin II-p11 interaction. Ser-II lies within the sequence mediating p11 binding, i.e. amino-acid residues 1 to 14 of annexin II, and phosphorylation at this site most likely leads to a direct spatial interference with p11 binding.